Increase, Pro-Inflammatory Mediators leads to Increase, Abnormal Neural Remodeling
Key event relationship 2835, AOP-Wiki
Upstream event: Increase, Pro-Inflammatory Mediators
Downstream event: Increase, Abnormal Neural Remodeling

Taxa (evidence): mouse (moderate), rat (moderate)
Life stages: Adult (moderate), Not Otherwise Specified (low), Juvenile (low)
Sex: Male (moderate), Female (low), Mixed (moderate), Unspecific (low)

Part of:
- Deposition of Energy Leading to Learning and Memory Impairment (AOP 483)

Description:
Inflammatory mediators such as IL-1β, TNF-α, and IL-6 can affect the normal behavior of neuronal cells through alterations in: (a) the neuronal architecture and (b) synaptic activity. Overexpression of these pro-inflammatory mediators can disrupt the integrity of neurons through increased necrosis and demyelination, decreased neurogenesis, neural stem cell proliferation and synaptic complexity (Cekanaviciute et al., 2018; Fan & Pang, 2017). Structurally, the neuron is comprised of the cell body, dendrites, axon, and axon terminals, all of which are critical in the normal functioning of the central nervous system. Another important component of the neuron is its signaling properties, which uses chemical neurotransmitters to transfer messages in the synaptic cleft (Cekanaviciute et al., 2018; Hladik & Tapio, 2016). Disruption to these structures or signaling properties results in abnormal neural remodeling.
Under physiological conditions, cytokine levels are low, but these can increase in response to various insults. Cytokines mediate immune response through ligand binding to cell surface receptors, which activate signaling cascades such as the JAK-STAT or MAPK pathways to produce or recruit more cytokines. Once organs initiate inflammatory reactions, the cytokines are capable of impairing neural function through direct effects on neurons or by indirect mechanisms mediated by microglia, astrocytes or vascular endothelial cells (Mousa & Bakhiet, 2013; Prieto & Cotman, 2018).

Evidence collection:
The strategy for collating the evidence to support the relationship is described in Kozbenko et al 2022. Briefly, a scoping review methodology was used to prioritize studies based on a population, exposure, outcome, endpoint statement.

Weight of evidence:
Overall Weight of Evidence: Moderate

Biological plausibility:
Various studies provide support for the biological plausibility of the link between an increase in pro-inflammatory mediators and abnormal neural remodeling. It is known that cytokines and their receptors are constitutively expressed by neurons in the central nervous system, and even in normal or pathological states, these cytokines can be produced by individual cells and act on neurons. At the tissue level, the collective action and distribution of the cytokines can influence the overall inflammatory response within the brain tissue, impacting its function (Kishimoto et al., 1994). One important factor in the pathogenesis of neurotoxicity is the overexpression of pro-inflammatory mediators, or Th1-type, cytokines. These cytokines bind to their receptors to induce a conformational change, which triggers the activation of intracellular signaling pathways that alter cell structure and function (Mousa and Bakhiet, 2013). Several sources have reported a change in physical and electrophysiological properties of neurons in either whole-brain samples, specific brain regions such as the hippocampus or dentate gyrus, or neuronal cell cultures in response to increased expression of cytokines (Jenrow et al., 2013; Fan and Pang, 2017; Wong et al., 2004). The main cytokines presenting detrimental effects are IL-1β, TNF-α, and IL-6, which can cause alterations in neuronal architecture such as morphological changes in dendrites and synapses (Tang et al., 2017; Cekanaviciute et al., 2018; Shi et al., 2017). Many studies have also reported decreased proliferation and differentiation in progenitor cells, inhibited neural stem cell differentiation and decreased neurogenesis following increases in cytokines (Zonis et al., 2015; Wong et al., 2004; Tang et al., 2017). IL-6 can affect neurogenesis through various distinct mechanisms. One mechanism is through the stimulation of hypothalamic-pituitary-adrenal axis, which then increases circulating glucocorticoids. These steroids can then inhibit cell proliferation and neurogenesis in the dentate gyrus (Turnbull and Rivier, 1999; Gould et al., 1992; Cameron and Gould, 1994). Decreased neurogenesis in the hippocampus is also well documented as a result of pro-inflammatory mediators, and one possible mechanism for this detrimental effect is through the interaction of IL-1β and orphan nuclear receptor, TLX. This receptor is required to maintain the neural precursor cell pool in neurogenic brain regions, and it has been shown that IL-1β can reduce the expression of TLX and consequently cell proliferation (Ryan et al., 2013). TNF-α affects neuronal fate by interacting with its receptor, TNFR1, which is expressed on neural stem cells. It has been reported that TNFR1-mediated signaling pathway inhibits growth therefore, a reduction in neuron production after TNF-α injection (Chen and Palmer, 2013). A clear mechanistic relationship has not yet been established, although it is accepted that pro-inflammatory mediators can alter the structure and function of neurons.

Empirical evidence:
The empirical evidence collected for this KER comes from both in vitro and in vivo studies. Abnormal neural remodeling can be defined by changes to the physical, functional and/or electrophysiological properties of neurons. Most of the evidence examines effects of inflammation induced by either dextran sodium sulfate (DSS) treatment, seizure induction, heavy ion or X-ray irradiation at higher doses (>5 Gy) and varying dose-rates from 78.0 cGy/min to 3.2 Gy/min, or lipopolysaccharide injection on both in vivo and in vitro rodent models. Injections or treatments with pro-inflammatory cytokines were also used. These studies provide evidence to support a causal association between an increase in pro-inflammatory mediators and decreased neurogenesis, but also provide evidence of reduced neuronal signaling, neural stem cell and progenitor cell proliferation, as well as a change in overall neuronal shape (Zonis et al., 2015; Vallieres et al., 2002; Green et al., 2012; Wu et al., 2012; Chen and Palmer, 2013; Saraiva et al., 2019; Zhang et al., 2017; Dong et al., 2015; Kalm et al., 2013; Wong et al., 2004; Jenrow et al., 2013; Liu et al, 2010).
Time Concordance
Multiple studies suggest time-concordant relationship between increases in pro-inflammatory mediators leading to abnormal neural remodeling. The proliferation and survival of stem and progenitor cells, collectively known as neural precursor cells, was decreased or inhibited in response to increase pro-inflammatory cytokines at 4 days, 7 days and 1-month post-treatment (Zonis et al., 2015; Wong et al., 2004, Green et al., 2012; Ryan et al., 2013; Vallieres et al., 2002). Various studies also report a reduction in neurogenesis in the hippocampus and dentate gyrus 1-month post-treatment that was well-correlated with increased IL-1β, TNF-α, and IL-6 levels (Zonis et al., 2015; Vallieres et al., 2002; Wu et al., 2012; Chen and Palmer, 2013). In addition to a significant decrease in neurogenesis 1-month post-treatment, a study found that sustained IL-1β expression caused a significant reduction in neurogenesis that persisted for 3 months (Wu et al., 2012). Another study observed that X ray-induced increases in IL-1β and TNF-α at three and six hours resulted in a time-dependent decrease in DCX+ cells, a marker for neurogenesis, which persisted for 2 weeks. This was seen after a single dose of 10 Gy (Dong et al., 2015). Thus, these studies provide evidence to support time concordance of the relationship using both in vivo and in vitro models.
Dose Concordance
No available data.
Incidence Concordance
No available data.
Essentiality
Several treatments that directly alter pro-inflammatory mediators preserve neuronal integrity in the dentate gyrus and positively modulate hippocampal neurogenesis. The treatments included MW-151, a selective inhibitor of pro-inflammatory cytokine production and Kukoamine A, an alkaloid that inhibits neuronal oxidative stress and hippocampal apoptosis (Jenrow et al., 2013; Zhang et al., 2017). Another treatment used was histamine, which has been shown to ameliorate the loss of neuronal complexity and synaptic plasticity (Saraiva et al., 2019). Multiple studies use cytokine receptor antagonists or knock-out key receptors to block the effects of IL-1β, TNF-α, and CCL2, which have preserves neuron survival (Green et al., 2012; Ryan et al., 2013; Wu et al., 2012; Chen and Palmer, 2013). Another knockout model of complement component 3 (C3) have also been used to demonstrate essentiality. C3 is a central molecule in the complement cascade, and its roles include microglia-mediated synapse elimination. C3 knockout models have been shown to cause reduced pro-inflammatory cytokines, increased synaptic number, reduced neuron loss and synaptic morphology impairment (Shi et al., 2017).

Uncertainties and inconsistencies:
- Various in vitro studies have reported a stimulation of neural precursor cell proliferation and differentiation or increased neurogenesis by different cytokines such as IL-6 and IFN-γ (Islam et al., 2009; Wong et al., 2004). Another study found increased proliferation within the hippocampus after repeated IL-6 and IL-1β infusion (Seguin et al., 2009). Although a clear mechanism has not yet been elucidated, it is thought that these cytokines have contradictory effects from the differential activation of various signaling cascades (Borsini et al., 2015). For example, hyper-IL-6, a fusion of IL-6 and IL-6 receptor, was found to increase neurogenesis through the activation of MAPK/CREB (mitogen-activated protein kinase/cAMP response element binding protein) cascade (Islam et al., 2009).
- It has also been reported that TNF-α exhibits neuroprotective effects as their transmembrane receptors can influence different signaling pathways (Figiel, 2008; Masli & Turpie, 2009)
-
Kalm et al. (2013) found a higher inflammatory response in lipopolysaccharide (LPS) treated females compared with males after irradiation. Specifically, increased levels of pro-inflammatory cytokines IL-1β, IL-12, and IL-17, as well as pro-inflammatory chemokines CCL4, CCL3 and CCL2 were detected relative to vehicle-treated animals and LPS-treated males. This was associated with a 32% decrease in DCX+ cells, a marker for neurogenesis, in females. However, in LPS-treated males, a 64% reduction in DCX+ cells compared to vehicle-treated males following irradiation was reported (Kalm et al., 2013). Further research is required to elucidate the exact effects of increased pro-inflammatory mediators on neural integrity between males and females.

Known modulating factors:
Modulating Factor | Details | Effects on the KER | References
Drug Therapy | MW01-2-151SRM (MW-151) – water soluble, nontoxic, bioavailable compound that mitigates pro-inflammatory cytokine production, glial activation and inflammation in rat hippocampus. | MW-151 reduced the neuroinflammation caused by 10 Gy of heavy ion exposure, thus preserving the integrity of neurogenic signaling in the dentate gyrus. | Jenrow et al., 2013
Genetic Manipulation | IL-1 receptor antagonist to prevent the interaction between IL-1β with IL-1R1. | After 7 days in vitro, IL-1β significantly decreased the percentage of DCX-positive neurons, but pre-treatment and subsequent co-treatment with IL-1RA abolished this anti-neurogenic effect of IL-1β. | Green et al., 2012
Neuromodulator | Histamine – an endogenous amine that can regulate both brain inflammation and neurogenesis. | Histamine treatment significantly increased the total number cells, positively modulates hippocampal neurogenesis, ameliorates the loss of neuronal complexity of hippocampal neuroblasts and reverts synaptic plasticity loss caused by LPS. | Saraiva et al., 2019
Drug | Tamoxifen – synthetic, non-steroidal estrogen receptor modulator with anti-inflammatory and neuroprotective properties. | Tamoxifen decreased the production of inflammatory cytokines released from irradiated microglia, attenuating glial activation and decreasing neuronal apoptosis. | Liu et al., 2010
Drug | Kukoamine A (KuA) – alkaloid extracted from traditional Chinese herb cortex lycii radicis that has been previously reported to have antioxidant properties. | KuA inhibited radiation-induced increases in pro-inflammatory cytokines, alleviated the activation of hippocampal microglia and ameliorated the suppression of hippocampal neurogenesis. | Zhang et al., 2017
Genetics | Polymorphism that increases the expression of APOE4 increases the risk of developing Alzheimer’s diseases, which generally consists of a decline in memory, thinking and language. | In homozygous human APOE4 knock-in mice, a dramatic increase in pro-inflammatory cytokines TNF-α, IL-1β and IL-6 was seen after LPS injection compared to the APOE2 and APOE3 alleles, suggesting that APOE4 is implicated in a greater inflammatory response. | Hunsberger et al., 2019; Zhu et al., 2012

Quantitative understanding:
The table below provides some representative examples of quantitative linkages between the two key events as presented in the paper. It was difficult to identify a general trend across all the studies due to differences in experimental design and reporting of the data. All data is statistically significant unless otherwise stated.
Time Concordance
Reference | Experiment Description | Results
Zonis et al., 2015 | In vitro. Adult female C57Bl/6 mice were treated with 3% wt/vol dextran sodium sulfate (DSS) using a multiple-cycle administration for up to 26 days. ELISA and qRT-PCR were used to measure cytokine levels in neural precursor cells and neural progenitor cell cultures. Western blot and immunostaining were used to measure Ki67 (neuronal cell proliferation marker), DCX (marker for neurogenesis), BLBP (marker for stem/early progenitor cells) and nestin (neural stem cell marker and involved in radial growth of axons). p21 (regulator of cell cycle progression at G1 and S phase) was also measured using these methods. | Neural precursor cells (NPCs) treated with 50 ng/mL of IL-6 led to a decline in the % of neuroblasts, with declines from 41% ± 6.4% in untreated cells to 22.39% ± 5.2% in IL-6-treated cells). Thus, decreasing neurogenesis was observed in in NPCs after DSS treatment. Chronic intestinal inflammation (29 days post-treatment) reduced hippocampal neurogenesis. Evidence has highlighted that IL-1β and TNF-α mRNA levels were increased more than 2-fold, as well as a fourfold increase in p21 mRNA levels, which were accompanied by an approximate 2-fold down-regulation of progenitor cell proliferation and neurogenesis. Protein levels of IL-1β and TNF-α were not assessed.
Jenrow et al., 2013 | In vivo. Adult male Fischer 344 rats were exposed to 10 Gy of whole-brain irradiation (WBI) using a 137Cs irradiator at a dose rate of 3.2 Gy/min. Rats also underwent mitigating therapy with MW01-2-151SRM (MW-151), a selective inhibitor of β amyloid-induced glial pro-inflammatory cytokine production that was initiated 24 h post-WBI and was continued for 28 days post-WBI by daily injection. Immunofluorescence assays for cell proliferation and neurogenesis were performed at 2 months and for neuroinflammation at 2 and 9 months post-WBI. | MW-151 mitigated radiation-induced neuroinflammation, measured by OX-6+ cell densities, an indicator of pro-inflammatory level of activation, at 2- and 9-months post-irradiation. The 10 Gy group had mean OX-6+ cell densities of 1,966 (±218) and 1,493 (±270) cells/mm3, respectively. In the 10 Gy MW-151 group, the mean OX-6+ cell densities were significantly reduced to 849 (±350) and 437 (±119) cells/mm3, respectively. In addition, 2 months post-irradiation, the mean DCX+ cell density, a marker for neurogenesis, was 1,375 (±535) cells/mm3 in the 10 Gy group, but was significantly increased to 4,702 (±622) cells/mm3 after MW-151 therapy.
Vallieres et al., 2002 | In vitro. Seizure was induced in transgenic mice expressing IL-6 under control of the glial fibrillary acidic protein (GFAP) promoter. Bromodeoxyuridine (BrdU) assay and immunofluorescence was used to detect proliferating neural progenitor cells and fluoro-jade staining was used to detect degenerating neurons. | IL-6 compromised proliferation, survival, and differentiation of hippocampal progenitor cells when expressed over the long term (31 days) in young adult transgenic mice expressing the IL-6 transgene, causing a 63% decrease in the production rate of new neurons. The BrdU assay revealed a 27% reduction in progenitor cell proliferation, 53% reduction in progenitor cell survival in the dorsal hippocampus.
Wong et al., 2004 | In vitro. Neural stem cell lines derived from adult C57BL/6 mice were allowed to proliferate and differentiate for 1 h to 3 days in the presence of IFN-γ and TNF-α. Proliferation and cytotoxicity assays were used to assess neural stem cell survival and their ability to differentiate and proliferate. | IFN-γ (100 U/mL) and TNF-α (10 ng/mL) inhibited neural stem cell proliferation. The reduction was first significant at 4 days when control cells began to proliferate rapidly, and until day 6, control cells continued to proliferate while IFN-γ and TNF-α inhibited proliferation.
Green et al., 2012 | In vitro. Rat hippocampal NPC cultures were treated with IL-1β (10 ng/mL) in the presence or absence of IL-1 receptor antagonist (IL-1RA), which prevents the interaction of IL-1β with IL-1R1. Cell proliferation analysis was performed, and RT-PCR and immunoblotting were used to measure DCX and cytokines. MTT assay was used to assess cell viability. | Treatment with 10 ng/mL of IL-1β significantly decreased neurosphere circumference in a time-dependent manner. Compared to untreated cultures, a difference was seen at day 4, which continued until day 7. Neural integrity was assessed by examining the neural cell viability and proliferation IL-1β treatment for 24 hours after 4 days in vitro significantly decreased cell proliferation. IL-1β treatment for 7 days in vitro caused a significant decrease in cell viability compared to untreated cultures.
Wu et al., 2012 | In vitro. Wild-type and IL-1βXAT C57BL/6 mice were exposed to Cre recombinase to induce IL-1β overexpression. Immunohistochemistry was used to measure IL-1β and DCX, a marker for migrating neuroblasts and neurogenesis. | There was a significant effect of sustained IL-1β overexpression on adult neurogenesis one month after injection. A 94% decrease in migrating neuroblasts and neurogenesis was found, mirroring the pattern of neuroinflammation. 3 months post-injection, there was also an 87% reduction in neurogenesis.
Chen and Palmer, 2013 | In vitro. Microglial cultures isolated from neonatal pups of C57BL/6 mice were treated with 1 μg/mL LPS, then incubated in neural stem cell (NSC) differentiation medium. The conditioned medium was then collected and applied to NSCs. Immunohistochemistry was used to measure cytokine levels and DCX, a marker for neurogenesis. | After 72 h, neurogenesis significantly reduced in the differentiation culture after TNF-α injection of 20 ng/mL. One month after injection, proliferation and survival of endogenous neural stem cells decreased, as well as a reduction in neurogenesis.
Saraiva et al., 2019 | In vitro. C57BL/6J male mice were injected with 1 or 2 mg/kg LPS. Histamine was also injected in the hippocampal dentate gyrus. The BrdU assay was used to quantify proliferating cells, while immunohistochemical analysis and western blot was used to measure IL-1β and DCX. | In mice exposed to LPS, histamine significantly increased the total amount of proliferative cells. Mice exposed to 1 mg/kg of LPS had 98.8 ± 4.7 BrdU+ cells, a marker for proliferating cells, whereas 1 mg/kg of LPS + His had 197.6 ± 28.2 BrdU+ cells. 2 mg/kg of LPS yielded 96.7 ± 9.7 BrdU+ cells and 2 mg/kg of LPS + Histamine had 154.1 ± 23.8 BrdU+ cells. Histamine was also able to revert the LPS-induced loss of neuronal volume from 238.6 ± 19.7 (1 mg/kg LPS) to 331.1 ± 33.4 (1 mg/kg LPS + His) µm3. And 248.7 ± 18.8 (2 mg/kg LPS) to 334.3 ± 24.8 (2 mg/kg LPS + His) µm3. Postsynaptic density protein 95 (PSD-95) levels were also elevated due to histamine treatment (2 mg/kg LPS, 55.8 ± 9.9; 2 mg/kg LPS + His, 110.1 ± 12.9).
Ryan et al., 2013 | In vitro. Adult Sprague Dawley rat dentate gyrus NPC cultures were prepared and treated with IL-1β (100 ng/mL) for 7 days. Immunohistochemistry was used to detect NPCs, proliferating cells and newly born cells. | 24 h after IL-1β treatment (100 ng/mL), there was no difference in proliferating neural cells relative to untreated cells. However, at 7 days post-treatment, there was a significant reduction in proliferating neural cells. There was also a decrease in neurogenesis.
Dong et al., 2015 | In vitro. The mouse microglial cell line, BV-2, were irradiated with a single 16 Gy dose of X-rays, then assessed at various time points up to 6 weeks. ELISA was used to measure levels of IL-1β and TNFα, whereas immunohistochemical staining was used to detect DCX+ cells. | DCX+ cells, a marker of neurogenesis, were significantly reduced at 6 h until 2 weeks post-irradiation, which was accompanied by increased levels of IL-1β and TNF-α. TNF-α levels peaked at 3 h post-irradiation, decreased at 6 h, then increased in a time-dependent manner until 2 weeks. IL-1β levels increased in a time-dependent manner until peaking at 72 h, then spiked again at 6 weeks.

Feedback loops:
NA

Taxonomic applicability:
Evidence for this relationship comes from rat and mouse models. There is in vivo evidence in both male and female animals, with more evidence in males. Animal age is occasionally not indicated in studies, but most evidence is in adult rodent models.

References:
Borsini, A. et al. (2015), "The role of inflammatory cytokines as key modulators of neurogenesis", Trends in Neurosciences, Vol. 38/3, Elsevier, Amsterdam, https://doi.org/10.1016/j.tins.2014.12.006.
Cameron, H. A. and E. Gould. (1994), "Adult neurogenesis is regulated by adrenal steroids in the dentate gyrus", Neuroscience, Vol. 61/2, Elsevier, Amsterdam, https://doi.org/10.1016/0306-4522(94)90224-0.
Cekanaviciute, E., S. Rosi and S. V. Costes. (2018), "Central nervous system responses to simulated galactic cosmic rays", International Journal of Molecular Sciences, Vol. 19/11, Multi-Disciplinary Digital Publishing Institute, Basel, https://doi.org/10.3390/ijms19113669.
Chen, Z. and T. D. Palmer. (2013), "Differential roles of TNFR1 and TNFR2 signaling in adult hippocampal neurogenesis", Brain, Behavior, and Immunity, Vol. 30, Elsevier Inc., Amsterdam, https://doi.org/10.1016/j.bbi.2013.01.083.
Dong, X. et al. (2015), "Relationship between irradiation-induced neuro-inflammatory environments and impaired cognitive function in the developing brain of mice", International Journal of Radiation Biology, Vol. 91/3, Taylor & Francis Group, London, https://doi.org/10.3109/09553002.2014.988895.
Fan, L. W. and Y. Pang. (2017), "Dysregulation of neurogenesis by neuroinflammation: Key differences in neurodevelopmental and neurological disorders", Neural Regeneration Research, Vol. 12/3, Wolters Kluwer, Alphen aan den Rijn, https://doi.org/10.4103/1673-5374.202926.
Figiel, I. (2008) “Pro-inflammatory cytokine TNF-alpha as a neuroprotective agent in the brain.” Acta neurobiologiae experimentalis,Vol. 68/4, Nencki Institute of Experimental Biology, Warsaw, 526-34, https://doi.org/10.55782/ane-2008-1720
Gould, E. et al. (1992), "Adrenal hormones suppress cell division in the adult rat dentate gyrus", The Journal of Neuroscience, Vol. 12/9, Society for Neuroscience, Washington, https://doi.org/10.1523/JNEUROSCI.12-09-03642.1992.
Green, H. F. et al. (2012), "A role for interleukin-1β in determining the lineage fate of embryonic rat hippocampal neural precursor cells", Molecular and Cellular Neuroscience, Vol. 49/3, Elsevier Inc., Amsterdam, https://doi.org/10.1016/j.mcn.2012.01.001.
Hladik, D. and S. Tapio. (2016), "Effects of ionizing radiation on the mammalian brain", Mutation Research - Reviews in Mutation Research, Vol. 770, Elsevier B.V., Amsterdam, https://doi.org/10.1016/j.mrrev.2016.08.003.
Hunsberger, H. C. et al. (2019), "The role of APOE4 in Alzheimer’s disease: strategies for future therapeutic interventions", Neuronal Signaling, Vol. 3/2, Portland Press, London, https://doi.org/10.1042/NS20180203.
Islam, O. et al. (2009), "Interleukin-6 and Neural Stem Cells: More Than Gliogenesis", (C.-H. Heldin, Ed.)Molecular Biology of the Cell, Vol. 20/1, The American Society for Cell Biology, Rockville, https://doi.org/10.1091/mbc.e08-05-0463.
Jenrow, K. A. et al. (2013), "Selective Inhibition of Microglia-Mediated Neuroinflammation Mitigates Radiation-Induced Cognitive Impairment", Radiation Research, Vol. 179/5, Bio One, Washington, https://doi.org/10.1667/RR3026.1.
Kalm, M., K. Roughton and K. Blomgren. (2013), "Lipopolysaccharide sensitized male and female juvenile brains to ionizing radiation", Cell Death & Disease, Vol. 4/12, https://doi.org/10.1038/cddis.2013.482.
Kishimoto, T., T. Taga and S. Akira. (1994), "Cytokine signal transduction", Cell, Vol. 76/2, Elsevier, Amsterdam, https://doi.org/10.1016/0092-8674(94)90333-6.
Liu, J.-L. et al. (2010), "Tamoxifen alleviates irradiation-induced brain injury by attenuating microglial inflammatory response in vitro and in vivo", Brain Research, Vol. 1316, Elsevier, Amsterdam, https://doi.org/10.1016/j.brainres.2009.12.055.
Masli, S, and B. Turpie. (2009) “Anti-inflammatory effects of tumour necrosis factor (TNF)-alpha are mediated via TNF-R2 (p75) in tolerogenic transforming growth factor-beta-treated antigen-presenting cells.” Immunology, Vol. 127/1 (2009), John Wiley & Sons, Inc., Hoboken, https://doi.org/10.1111/j.1365-2567.2008.02933.x
Mousa, A. and M. Bakhiet. (2013), "Role of Cytokine Signaling during Nervous System Development", International Journal of Molecular Sciences, Vol. 14/7, Multi-Disciplinary Digital Publishing Institute, Basel, https://doi.org/10.3390/ijms140713931.
Prieto, G. A. and C. W. Cotman. (2017), "Cytokines and cytokine networks target neurons to modulate long-term potentiation", Cytokine & Growth Factor Reviews, Vol. 34, Elsevier, Amsterdam, https://doi.org/10.1016/j.cytogfr.2017.03.005.
Ryan, S. M. et al. (2013), "Negative regulation of TLX by IL-1β correlates with an inhibition of adult hippocampal neural precursor cell proliferation", Brain, Behavior, and Immunity, Vol. 33, Elsevier, Amsterdam, https://doi.org/10.1016/j.bbi.2013.03.005.
Saraiva, C. et al. (2019), "Histamine modulates hippocampal inflammation and neurogenesis in adult mice", Scientific Reports, Vol. 9/1, Springer Nature, Berlin, https://doi.org/10.1038/s41598-019-44816-w.
Seguin, J. A. et al. (2009), "Proinflammatory cytokines differentially influence adult hippocampal cell proliferation depending upon the route and chronicity of administration.", Neuropsychiatric disease and treatment, Vol. 5, Dove Press Ltd., Macclesfield, http://www.ncbi.nlm.nih.gov/pubmed/19557094.
Shi, Q. et al. (2017), "Complement C3 deficiency protects against neurodegeneration in aged plaque-rich APP/PS1 mice", Science Translational Medicine, Vol. 9/392, American Association for the Advancement of Science, Washington, https://doi.org/10.1126/scitranslmed.aaf6295.
Tang, F. R., W. K. Loke and B. C. Khoo. (2017), "Postnatal irradiation-induced hippocampal neuropathology, cognitive impairment and aging", Brain and Development, Vol. 39/4, Elsevier, Amsterdam, https://doi.org/10.1016/j.braindev.2016.11.001.
Turnbull, A. V. and C. L. Rivier. (1999), "Regulation of the Hypothalamic-Pituitary-Adrenal Axis by Cytokines: Actions and Mechanisms of Action", Physiological Reviews, Vol. 79/1, American Physiology Society, Rockville, https://doi.org/10.1152/physrev.1999.79.1.1.
Valliéres, L. et al. (2002), "Reduced hippocampal neurogenesis in adult transgenic mice with chronic astrocytic production of interleukin-6", Journal of Neuroscience, Vol. 22/2, Society for Neuroscience, Washington, https://doi.org/10.1523/jneurosci.22-02-00486.2002.
Wong, G., Y. Goldshmit and A. M. Turnley. (2004), "Interferon-γ but not TNFα promotes neuronal differentiation and neurite outgrowth of murine adult neural stem cells", Experimental Neurology, Vol. 187/1, Elsevier, Amsterdam, https://doi.org/10.1016/j.expneurol.2004.01.009.
Wu, M. D. et al. (2012), "Adult murine hippocampal neurogenesis is inhibited by sustained IL-1β and not rescued by voluntary running", Brain, Behavior, and Immunity, Vol. 26/2, Elsevier Inc., Amsterdam, https://doi.org/10.1016/j.bbi.2011.09.012.
Zhang, Y. et al. (2017), "Kukoamine A Prevents Radiation-Induced Neuroinflammation and Preserves Hippocampal Neurogenesis in Rats by Inhibiting Activation of NF-κB and AP-1", Neurotoxicity Research, Vol. 31/2, Springer Nature, Berlin, https://doi.org/10.1007/s12640-016-9679-4.
Zhu, Y. et al. (2012), "APOE genotype alters glial activation and loss of synaptic markers in mice", Glia, Vol. 60/4, John Wiley & Sons, Inc., Hoboken, https://doi.org/10.1002/glia.22289.
Zonis, S. et al. (2015), "Chronic intestinal inflammation alters hippocampal neurogenesis", Journal of Neuroinflammation, Vol. 12/1, Springer Nature, Berlin, https://doi.org/10.1186/s12974-015-0281-0.